Putative metabolite transport protein YjhB (yjhB, b4279, UniProt P39352)

Organism: Escherichia coli K-12 MG1655
General function: transmembrane transporter activity

Gene Ontology:
Function: integral component of membrane; plasma membrane; transmembrane transporter activity